iCstr1115FB23 (BioModels MODEL2304270002): Purine metabolism
Organism: Corynebacterium striatum
49 reactions and 49 genes.

1. Adenylate kinase, EC 2.7.4.3
   AMP + ATP ⇌ 2 ADP  (default)
   Genes: I6I72_RS04695

2. Adenylate cyclase, EC 4.6.1.1
   ATP → CAMP + Diphosphate  (default)
   Genes: I6I72_RS07040 or I6I72_RS08330 or I6I72_RS05755

3. 3',5'-cyclic-nucleotide phosphodiesterase, EC 3.1.4.17, 3.1.4.53
   CAMP + H2O → AMP + H+  (default)

4. Ap4A hydrolase, EC 3.6.1.41
   P1,P4-Bis(5'-adenosyl) tetraphosphate + H2O → 2 ADP + 2 H+  (default)
   Genes: I6I72_RS13010

5. Carbamate kinase, EC 2.7.2.2
   ATP + CO2 + Ammonium ⇌ ADP + Carbamoyl phosphate + 2 H+  (default)
   Genes: arcC

6. Glutamine phosphoribosyldiphosphate amidotransferase, EC 2.4.2.14
   L-Glutamine + H2O + 5-Phospho-alpha-D-ribose 1-diphosphate → L-Glutamate + Diphosphate + 5-Phospho-beta-D-ribosylamine  (default)
   Genes: purF

7. Phosphoribosylglycinamide synthase, EC 6.3.4.13
   ATP + Glycine + 5-Phospho-beta-D-ribosylamine ⇌ ADP + N1-(5-Phospho-D-ribosyl)glycinamide + H+ + Phosphate  (default)
   Genes: purD

8. Phosphoribosylglycinamide formyltransferase, EC 2.1.2.2
   10-Formyltetrahydrofolate + N1-(5-Phospho-D-ribosyl)glycinamide ⇌ N2-Formyl-N1-(5-phospho-D-ribosyl)glycinamide + H+ + 5,6,7,8-Tetrahydrofolate  (default)
   Genes: purT or purN

9. Phosphoribosylaminoimidazolecarboxamide formyltransferase, EC 2.1.2.3
   10-Formyltetrahydrofolate + 5-Amino-1-(5-Phospho-D-ribosyl)imidazole-4-carboxamide ⇌ 5-Formamido-1-(5-phospho-D-ribosyl)imidazole-4-carboxamide + 5,6,7,8-Tetrahydrofolate  (default)
   Genes: purH

10. IMP cyclohydrolase, EC 2.1.2.3, 3.5.4.10
   H2O + IMP ⇌ 5-Formamido-1-(5-phospho-D-ribosyl)imidazole-4-carboxamide  (default)
   Genes: purH

11. GAR transformylase-T, EC 2.1.2.-
   ATP + Formate + N1-(5-Phospho-D-ribosyl)glycinamide → ADP + N2-Formyl-N1-(5-phospho-D-ribosyl)glycinamide + H+ + Phosphate  (default)
   Genes: purT

12. GTP diphosphokinase, EC 2.7.6.5
   ATP + GTP → AMP + Guanosine 3'-diphosphate 5'-triphosphate  (default)
   Genes: I6I72_RS13095

13. Inosine hydrolase, EC 3.2.2.1, 3.2.2.2, 3.2.2.8
   H2O + Inosine → Hypoxanthine + D-Ribose  (default)
   Genes: uriH or I6I72_RS00610

14. Hypoxanthine phosphoribosyltransferase (Hypoxanthine), EC 2.4.2.8
   Hypoxanthine + 5-Phospho-alpha-D-ribose 1-diphosphate → IMP + Diphosphate  (default)
   Genes: hpt or I6I72_RS06735

15. Adenylosuccinate synthase, EC 6.3.4.4
   L-Aspartate + GTP + IMP → N6-(1,2-Dicarboxyethyl)-AMP + GDP + 2 H+ + Phosphate  (default)
   Genes: I6I72_RS09020

16. Adenylsuccinate lyase, EC 4.3.2.2
   N6-(1,2-Dicarboxyethyl)-AMP ⇌ AMP + Fumarate  (default)
   Genes: purB

17. Adenylosuccinate lyase, EC 4.3.2.2
   (S)-2-[5-Amino-1-(5-phospho-D-ribosyl)imidazole-4-carboxamido]succinate ⇌ 5-Amino-1-(5-Phospho-D-ribosyl)imidazole-4-carboxamide + Fumarate  (default)
   Genes: purB

18. IMP dehydrogenase, EC 1.1.1.205
   H2O + IMP + NAD+ → H+ + NADH + Xanthosine 5'-phosphate  (default)
   Genes: I6I72_RS01060 or (I6I72_RS04480 and guaB)

19. GMP synthase, EC 6.3.5.2
   ATP + L-Glutamine + H2O + Xanthosine 5'-phosphate → AMP + L-Glutamate + GMP + 2 H+ + Diphosphate  (default)
   Genes: guaA

20. Guanylate kinase (GMP:ATP), EC 2.7.4.8
   ATP + GMP ⇌ ADP + GDP  (default)
   Genes: gmk

21. 5'-nucleotidase (GMP), EC 3.1.3.5
   GMP + H2O → Guanosine + Phosphate  (default)
   Genes: I6I72_RS11180

22. Ribosylpyrimidine nucleosidase, EC 3.2.2.1, 3.2.2.8
   Guanosine + H2O → Guanine + D-Ribose  (default)
   Genes: uriH

23. Guanine phosphoribosyltransferase, EC 2.4.2.22, 2.4.2.7, 2.4.2.8
   Guanine + 5-Phospho-alpha-D-ribose 1-diphosphate → GMP + Diphosphate  (default)
   Genes: hpt or I6I72_RS06735

24. Nucleoside-diphosphate kinase (ATP:GDP), EC 2.7.4.6
   ATP + GDP ⇌ ADP + GTP  (default)
   Genes: ndk

25. 5'-nucleotidase (AMP), EC 3.1.3.5
   AMP + H2O → Adenosine + Phosphate  (default)
   Genes: I6I72_RS11180

26. Adenosine hydrolase, EC 3.2.2.1, 3.2.2.7, 3.2.2.8
   Adenosine + H2O → Adenine + D-Ribose  (default)
   Genes: uriH

27. Adenine phosphoribosyltransferase, EC 2.4.2.7, 2.4.2.8
   Adenine + 5-Phospho-alpha-D-ribose 1-diphosphate → AMP + Diphosphate  (default)
   Genes: I6I72_RS13090

28. Nucleoside-triphosphatase (ATP), EC 3.6.1.15, 3.6.1.3, 3.6.1.5, 3.6.1.8, 3.6.3.1, 3.6.3.10, 3.6.3.11, 3.6.3.12, 3.6.3.14, 3.6.3.15, 3.6.3.16, 3.6.3.17, 3.6.3.18, 3.6.3.19, 3.6.3.2, 3.6.3.20, 3.6.3.21, 3.6.3.22, 3.6.3.23, 3.6.3.24, 3.6.3.25, 3.6.3.26, 3.6.3.27, 3.6.3.28, 3.6.3.29, 3.6.3.3, 3.6.3.30, 3.6.3.31, 3.6.3.32, 3.6.3.33, 3.6.3.34, 3.6.3.35, 3.6.3.36, 3.6.3.37, 3.6.3.38, 3.6.3.39, 3.6.3.4, 3.6.3.40, 3.6.3.41, 3.6.3.42, 3.6.3.43, 3.6.3.44, 3.6.3.46, 3.6.3.47, 3.6.3.48, 3.6.3.49, 3.6.3.5, 3.6.3.50, 3.6.3.51, 3.6.3.52, 3.6.3.53, 3.6.3.54, 3.6.3.6, 3.6.3.7, 3.6.3.8, 3.6.3.9, 3.6.4.1, 3.6.4.10, 3.6.4.11, 3.6.4.12, 3.6.4.13, 3.6.4.2, 3.6.4.3, 3.6.4.4, 3.6.4.5, 3.6.4.6, 3.6.4.7, 3.6.4.8, 3.6.4.9
   ATP + H2O → ADP + H+ + Phosphate  (default)
   Genes: dnaK or rsgA

29. Nucleoside-triphosphatase (ITP), EC 3.6.1.5
   H2O + ITP → H+ + IDP + Phosphate  (default)
   Genes: rsgA

30. Nucleoside-triphosphatase (GTP), EC 3.6.1.15, 3.6.1.5, 3.6.5.1, 3.6.5.2, 3.6.5.3, 3.6.5.4, 3.6.5.5, 3.6.5.6
   GTP + H2O → GDP + H+ + Phosphate  (default)
   Genes: hflX or selB or I6I72_RS02040 or ychF or rsgA or fusA or (typA and I6I72_RS02385 and tuf)

31. Nucleoside triphosphate pyrophosphorylase (xtp), EC 3.6.1.-, 3.6.1.66
   H2O + XTP → H+ + Diphosphate + Xanthosine 5'-phosphate  (default)
   Genes: rdgB

32. Nucleoside triphosphate pyrophosphorylase (gtp), EC 3.6.1.-, 3.6.1.8, 3.6.1.9
   GTP + H2O → GMP + H+ + Diphosphate  (default)
   Genes: I6I72_RS08785 or I6I72_RS02270

33. Nucleoside triphosphate pyrophosphorylase (atp), EC 3.6.1.8, 3.6.1.9
   ATP + H2O → AMP + H+ + Diphosphate  (default)
   Genes: I6I72_RS02270

34. Nucleoside triphosphate pyrophosphorylase (itp), EC 3.6.1.-, 3.6.1.8, 3.6.1.9
   H2O + ITP → H+ + IMP + Diphosphate  (default)
   Genes: rdgB

35. Guanosine-3',5'-bis(diphosphate) 3'-diphosphatase, EC 3.1.7.2
   H2O + Guanosine 3',5'-bis(diphosphate) → GDP + Diphosphate + H+  (default)
   Genes: I6I72_RS00960

36. Phosphoribosylaminoimidazolesuccinocarboxamide synthase, EC 6.3.2.6
   5-amino-1-(5-phospho-D-ribosyl)imidazole-4-carboxylate + L-Aspartate + ATP → (S)-2-[5-Amino-1-(5-phospho-D-ribosyl)imidazole-4-carboxamido]succinate + ADP + 2 H+ + Phosphate  (default)
   Genes: I6I72_RS09510

37. Ribonucleoside-diphosphate reductase (ADP), EC 1.17.4.1
   ADP + Reduced thioredoxin → DADP + H2O + Oxidized thioredoxin  (default)
   Genes: trxA or trxA or nrdI or nrdF or nrdI or (nrdE and nrdF) or (nrdE and nrdF)

38. Nucleoside-diphosphate kinase (ATP:dADP), EC 2.7.4.6
   ATP + DADP ⇌ ADP + DATP  (default)
   Genes: ndk

39. Ribonucleoside-diphosphate reductase (GDP), EC 1.17.4.1
   GDP + Reduced thioredoxin → DGDP + H2O + Oxidized thioredoxin  (default)
   Genes: trxA or trxA or nrdI or nrdI or (nrdE and nrdF) or (nrdE and nrdF)

40. Deoxyguanylate kinase (dGMP:ATP), EC 2.7.4.12, 2.7.4.13, 2.7.4.8
   ATP + DGMP ⇌ ADP + DGDP  (default)
   Genes: gmk

41. Nucleoside-diphosphate kinase (ATP:dGDP), EC 2.7.4.6
   ATP + DGDP ⇌ ADP + DGTP  (default)
   Genes: ndk

42. Nucleoside triphosphate pyrophosphorylase (dgtp), EC 3.6.1.-, 3.6.1.19, 3.6.1.9
   DGTP + H2O → DGMP + H+ + Diphosphate  (default)
   Genes: I6I72_RS08785 or I6I72_RS02270

43. Nucleoside triphosphate tripolyhydrolase, EC 3.1.5.1
   DGTP + H2O → Deoxyguanosine + Inorganic triphosphate  (default)
   Genes: I6I72_RS11030

44. Ribonucleoside triphosphate reductase  ATP, EC 1.17.4.2
   ATP + Reduced thioredoxin → DATP + H2O + Oxidized thioredoxin  (default)
   Genes: nrdI or I6I72_RS04915

45. Ribonucleoside triphosphate reductase  GTP, EC 1.17.4.2
   GTP + Reduced thioredoxin → DGTP + H2O + Oxidized thioredoxin  (default)
   Genes: nrdI or I6I72_RS04915

46. Sulfate adenylyltransferase, EC 2.7.7.4
   ATP + H+ + Sulfate → Adenosine 5'-phosphosulfate + Diphosphate  (default)
   Genes: cysD and I6I72_RS08830

47. Adenylyl-sulfate kinase, EC 2.7.1.25
   Adenosine 5'-phosphosulfate + ATP → ADP + H+ + 3'-Phosphoadenylyl sulfate  (default)
   Genes: I6I72_RS08830

48. Xanthosine hydrolase, EC 3.2.2.1
   H2O + Xanthosine → D-Ribose + Xanthine  (default)
   Genes: uriH

49. Xanthine phosphoribosyltransferase, EC 2.4.2.22, 2.4.2.8
   5-Phospho-alpha-D-ribose 1-diphosphate + Xanthine → Diphosphate + Xanthosine 5'-phosphate  (default)
   Genes: hpt or I6I72_RS06735

Genes: I6I72_RS04695, I6I72_RS07040, I6I72_RS08330, I6I72_RS05755, uriH, I6I72_RS13090, I6I72_RS08830, purB, I6I72_RS09020, purH, I6I72_RS13010, arcC, gmk, purT, purN, purF, guaA, I6I72_RS13095, hpt, I6I72_RS06735, I6I72_RS01060, I6I72_RS04480, guaB, I6I72_RS00610, ndk, I6I72_RS11180, dnaK, rsgA, hflX, selB, I6I72_RS02040, ychF, fusA, typA, I6I72_RS02385, tuf, I6I72_RS08785, I6I72_RS02270, rdgB, I6I72_RS11030, I6I72_RS00960, purD, I6I72_RS09510, trxA, nrdI, nrdF, nrdE, I6I72_RS04915, cysD